MNXR171207: reaction in the MetaNetX namespace

Reaction: 4alpha-carboxy-4beta,14alpha-dimethyl-9beta,19-cyclo-5alpha-ergost-24(24(1))-en-3beta-ol + 2 Fe(III)-[cytochrome b5] + H2O = 2 Fe(II)-[cytochrome b5] + 4alpha-formyl,4beta,14alpha-dimethyl-9beta,19-cyclo-5alpha-ergost-24(24(1))-en-3beta-ol + O2
Not balanced or not checked.

The same reaction in each source database:
- Rhea 58864: 4alpha-formyl,4beta,14alpha-dimethyl-9beta,19-cyclo-5alpha-ergost-24(24(1))-en-3beta-ol + 2 Fe(II)-[cytochrome b5] + O2 + H(+) = 4alpha-carboxy-4beta,14alpha-dimethyl-9beta,19-cyclo-5alpha-ergost-24(24(1))-en-3beta-ol + 2 Fe(III)-[cytochrome b5] + H2O
